A KEGG ortholog group

[Diseases]
- Oral-facial-digital syndrome (H00454)
- Joubert syndrome and related disorders (H00530)

[Functional classification]
- KEGG Orthology (KO) > Brite Hierarchies > Protein families: signaling and cellular processes > Cilium and associated proteins
- Cilium and associated proteins > Primary cilia and associated proteins > MKS complex

The ortholog described above: tectonic-1/3
KEGG ortholog K19382
Symbol: TCTN1_3

[Genes in model organisms]
- Homo sapiens (human): TCTN3, TCTN1
- Mus musculus (house mouse): Tctn1, Tctn3
- Drosophila melanogaster (fruit fly): tctn
- Caenorhabditis elegans (nematode): tctn-1
- Rattus norvegicus (rat): Tctn1, Tctn3
- Danio rerio (zebrafish): tctn1

[References]
- Garcia-Gonzalo FR et al. A transition zone complex regulates mammalian ciliogenesis and ciliary membrane composition. Nat Genet 43:776-84 (2011) doi:10.1038/ng.891
- Thomas S et al. TCTN3 mutations cause Mohr-Majewski syndrome. Am J Hum Genet 91:372-8 (2012) doi:10.1016/j.ajhg.2012.06.017
